Dexamethasone
Bos taurus, Comparative Toxicogenomics Database, MeSH D003907

Dexamethasone results in increased expression of mRNA:
- PENK, PNMT, TH (PMID 1970506)
- GHR, IGF1 (PMID 12670838)
- CAV1 (PMID 23426970)
- TIMP2 (PMID 21247626)

Dexamethasone results in decreased expression of mRNA:
- ADRB1, ADRB2 (PMID 15760667)
- MMP2 (PMID 21247626)

Dexamethasone results in increased expression of protein:
- CAV1, NOS3 (PMID 23426970)
- IGF1 (PMID 12670838)

Dexamethasone results in decreased expression of protein:
- GH1, IGFBP1, IGFBP2 (PMID 12670838)

Interactions in context:
- Dexamethasone results in increased cleavage of and results in increased activity of CASP3 protein (PMID 25447644)
- Mifepristone inhibits the reaction [Dexamethasone results in increased expression of CAV1 mRNA] (PMID 23426970)
- Spironolactone inhibits the reaction [Dexamethasone results in increased expression of CAV1 mRNA] (PMID 23426970)
- Dexamethasone inhibits the reaction [[Freund's Adjuvant co-treated with COL2A1 protein] affects the abundance of Malondialdehyde] (PMID 17299831)
- Dexamethasone inhibits the reaction [VEGFA protein results in increased phosphorylation of KDR protein] (PMID 23426970)
- Mifepristone inhibits the reaction [Dexamethasone inhibits the reaction [VEGFA protein results in increased phosphorylation of KDR protein]] (PMID 23426970)
- Dexamethasone inhibits the reaction [VEGFA protein results in increased phosphorylation of MAPK1 protein] (PMID 23426970)
- Mifepristone inhibits the reaction [Dexamethasone inhibits the reaction [VEGFA protein results in increased phosphorylation of MAPK1 protein]] (PMID 23426970)
- Dexamethasone inhibits the reaction [VEGFA protein results in increased phosphorylation of MAPK3 protein] (PMID 23426970)
- Mifepristone inhibits the reaction [Dexamethasone inhibits the reaction [VEGFA protein results in increased phosphorylation of MAPK3 protein]] (PMID 23426970)
- Dexamethasone inhibits the reaction [TNF protein results in increased expression of MMP3 mRNA] (PMID 10336562)
- Dexamethasone inhibits the reaction [[VEGFA protein results in increased phosphorylation of and results in increased activity of NOS3 protein] which results in increased chemical synthesis of Nitric Oxide] (PMID 23426970)
- Mifepristone inhibits the reaction [Dexamethasone inhibits the reaction [VEGFA protein results in increased phosphorylation of NOS3 protein]] (PMID 23426970)
- Dexamethasone inhibits the reaction [VEGFA protein results in increased phosphorylation of and results in increased activity of RAC1 protein] (PMID 23426970)
- Dexamethasone results in increased cleavage of and results in increased activity of and affects the localization of SERPINB1 protein modified form (PMID 25447644)
- Dexamethasone inhibits the reaction [Lipopolysaccharides results in increased expression of TNF mRNA] (PMID 12237520)

Effects on cell and tissue processes:
- [INS protein co-treated with Dexamethasone co-treated with 1-Methyl-3-isobutylxanthine] results in increased fat cell differentiation, in 3T3-L1 Cells, Adipocytes (PMID 31009676)
- Dexamethasone inhibits the reaction [[Freund's Adjuvant co-treated with COL2A1 protein] results in decreased glutathione peroxidase activity], in Spleen (PMID 17299831)
- Dexamethasone promotes the reaction [[Freund's Adjuvant co-treated with COL2A1 protein] results in increased glutathione peroxidase activity], in Brain (PMID 17299831)
- [INS protein co-treated with Dexamethasone co-treated with 1-Methyl-3-isobutylxanthine] results in increased lipid droplet formation, in 3T3-L1 Cells, Adipocytes (PMID 31009676)
- Dexamethasone results in increased positive regulation of apoptotic process, in Retina, Microvessels, Endothelial Cells (PMID 25447644)
- Dexamethasone inhibits the reaction [[Freund's Adjuvant co-treated with COL2A1 protein] results in decreased protein oxidation], in Lung (PMID 17299831)
- Dexamethasone inhibits the reaction [[Freund's Adjuvant co-treated with COL2A1 protein] results in decreased protein oxidation], in Kidney (PMID 17299831)
- Dexamethasone inhibits the reaction [[Freund's Adjuvant co-treated with COL2A1 protein] results in increased protein oxidation], in Serum (PMID 17299831)
- Dexamethasone inhibits the reaction [[Freund's Adjuvant co-treated with COL2A1 protein] results in increased protein oxidation], in Spleen (PMID 17299831)
- Dexamethasone promotes the reaction [[Freund's Adjuvant co-treated with COL2A1 protein] results in decreased protein oxidation], in Brain (PMID 17299831)
- Dexamethasone promotes the reaction [[Freund's Adjuvant co-treated with COL2A1 protein] results in increased protein oxidation], in Liver (PMID 17299831)
- Dexamethasone inhibits the reaction [[Freund's Adjuvant co-treated with COL2A1 protein] results in increased superoxide dismutase activity], in Lung (PMID 17299831)
- Dexamethasone inhibits the reaction [[Freund's Adjuvant co-treated with COL2A1 protein] results in increased superoxide dismutase activity], in Brain (PMID 17299831)
- Dexamethasone promotes the reaction [[Freund's Adjuvant co-treated with COL2A1 protein] results in increased superoxide dismutase activity], in Kidney (PMID 17299831)
